cholesteryl sulfate
Sus scrofa, Comparative Toxicogenomics Database, MeSH C007045

Effects on cell and tissue processes:
- [Bungarotoxins affects metabolic process] which results in decreased abundance of cholesteryl sulfate, in Serum (PMID 34343594)
